Model for GUN1 function in tetrapyrrole metabolism
The retrograde signaling protein GUN1 regulates tetrapyrrole biosynthesis. Takayuki Shimizu, et al. Proc Natl Acad Sci U S A. 2019 Dec 3;116(49):24900-24906. PMC6900522, F4

Model for GUN1 function in tetrapyrrole metabolism. (A) In the dark GUN1 represses flow through the tetrapyrrole pathway (as observed under conditions in which flow is artificially increased via feeding of 5-aminolevulinic acid [ALA]), but promotes FC1 activity to ensure a sufficient supply of heme to cellular locations outside of the plastids. It may also prevent release of the retrograde signal through heme binding. (B) In the light GUN1 is degraded by the ClpC protease promoting total tetrapyrrole synthesis required for chloroplast development. Under these conditions, FC1 activity is no longer promoted, but the increased tetrapyrrole flux ensures a sufficient supply of substrate to FC1 to supply heme to cellular locations outside of the plastids. The absence of GUN1 also permits release of the retrograde signal. (C) After inhibition of chloroplast function (for example with norflurazon that causes an inhibition of tetrapyrrole synthesis) the presence of GUN1 prevents a retrograde signal. (D) Under these dysfunctional conditions the absence of GUN1 promotes tetrapyrrole synthesis and retrograde signal release. I, CHLI; D, CHLD; H/GUN5, CHLH; and FC, ferrochelatase.

Automatic matches of the figure's words to Homo sapiens gene names (unchecked): TNFSF14
